Organism: Staphylococcus aureus (strain MW2)

Member: Formate--tetrahydrofolate ligase, gene fhs (MW1675), UniProt Q8NW37, EC 6.3.4.3
  (6S)-5,6,7,8-tetrahydrofolate + formate + ATP = (6R)-10-formyltetrahydrofolate + ADP + phosphate [RHEA:20221]
  Evidence for the pathway: by sequence model
Member: Bifunctional protein FolD, gene folD (MW0946), UniProt Q8NX95, EC 1.5.1.5, 3.5.4.9
  (6R)-5,10-methylene-5,6,7,8-tetrahydrofolate + NADP(+) = (6R)-5,10-methenyltetrahydrofolate + NADPH [RHEA:22812]
  (6R)-5,10-methenyltetrahydrofolate + H2O = (6R)-10-formyltetrahydrofolate + H(+) [RHEA:23700]
  Evidence for the pathway: by sequence model
Member: Serine hydroxymethyltransferase, gene glyA (MW2037), UniProt P66804, EC 2.1.2.1
  (6R)-5,10-methylene-5,6,7,8-tetrahydrofolate + glycine + H2O = (6S)-5,6,7,8-tetrahydrofolate + L-serine [RHEA:15481]
  Cofactors: pyridoxal 5'-phosphate
  Location: Cytoplasm
  Function: Catalyzes the reversible interconversion of serine and glycine with tetrahydrofolate (THF) serving as the one-carbon carrier. This reaction serves as the major source of one-carbon groups required for the biosynthesis of purines, thymidylate, methionine, and other important biomolecules. Also exhibits THF-independent aldolase activity toward beta-hydroxyamino acids, producing glycine and aldehydes, via a retro-aldol mechanism.
  Evidence for the pathway: by sequence model

Pathway: tetrahydrofolate interconversion (one-carbon metabolism) in Staphylococcus aureus (strain MW2).
